KIR
Organism: Homo sapiens
Source: ICELLNET, subfamily

Members (20):
HLA-A, HLA-B, HLA-C, HLA-F, HLA-G, KIR2DL1, KIR2DL2, KIR2DL3, KIR2DL4, KIR2DL5A, KIR2DL5B, KIR2DS1, KIR2DS2, KIR2DS4, KIR3DL1, KIR3DL2, KIR3DL3, KIR3DS1, PVR, TAFA2